Relations of Homo sapiens NAGLU in Comparative Toxicogenomics Database, through Pathway Commons
Pathway Commons computed the links between genes from records about chemicals. Many just mean that two genes share a chemical or a treatment in the cited papers.

NAGLU has its expression controlled by NOG [PMID 27188386].
NAGLU is affected by (+)-catechin [PMID 24763279]; 2,2',4,4'-Tetrabromodiphenyl ether [PMID 31675489]; 2,4,6-tribromophenol [PMID 31675489]; 4,4'-sulfonyldiphenol [PMID 31601247, 34186270]; Selenium [PMID 19244175]; Yessotoxin [PMID 30679557]; acrylamide [PMID 32763439]; all-trans-retinoic acid [PMID 17138961]; benzo[a]pyrene [PMID 27901495]; bisphenol A [PMID 33670352, 34186270, 34947998]; cobalt dichloride [PMID 19320972, 19376846]; copper(II) sulfate [PMID 19549813]; cyclosporin A [PMID 25562108]; decabromodiphenyl ether [PMID 31675489]; deoxynivalenol [PMID 31863870, 35307453]; dorsomorphin [PMID 27188386]; doxorubicin [PMID 29803840]; entinostat [PMID 26272509, 27188386]; ivermectin [PMID 32959892]; menadione [PMID 20044591]; quercetin [PMID 21632981]; sunitinib [PMID 31533062]; testosterone [PMID 33359661]; torkinib [PMID 30679557]; valproic acid [PMID 29154799].